# GRIA4 (glutamate ionotropic receptor AMPA type subunit 4)

Organism: Homo sapiens
Source: PhosphoSitePlus regulatory sites

Modified sites with a known effect (1):
- S862 phosphorylation: IRNKARLsITGSVGE | function: molecular association, regulation | protein binding: ACTN1 (disrupted) | note: Phosphorylation alters GluR4 binding to alpha-actinin in vitro and in vivo, but has no affect on IQGAP1 binding. | PMID 16190873

Protein type: Channel, ligand-gated; Membrane protein, integral; Membrane protein, multi-pass
UniProt: P48058
